Curated chemical-gene interactions, Comparative Toxicogenomics Database
Organism: Mus musculus

The compound results in increased expression of protein:
- Cyp3a11, Slc22a1, Slc22a12, Slc22a2, Slc22a5, Slc22a8 (PMID 22173200)
- Cyp1a1, Cyp1a2, Cyp2b10 (PMID 18692084)

The compound results in increased phosphorylation of protein:
- Mapk1, Mapk3, Smad1, Smad5, Smad9 (PMID 17980360)

The compound results in increased expression of mRNA:
- Slc22a1, Slc2a9 (PMID 22173200)
- Bmp2 (PMID 17980360)

The compound results in decreased expression of mRNA:
- Slc22a12, Slc22a2, Slc22a4 (PMID 22173200)

The compound results in decreased expression of protein:
- Slc22a6, Slc2a9 (PMID 22173200)

Interactions in context:
- 2-(2-amino-3-methoxyphenyl)-4H-1-benzopyran-4-one inhibits the reaction [the compound results in increased expression of BMP2 mRNA] (PMID 17980360)
- SB 203580 inhibits the reaction [the compound results in increased expression of BMP2 mRNA] (PMID 17980360)
- NFE2L2 protein affects the susceptibility to the compound (PMID 19150646)

Compound: imperatorin (MeSH C031534)
